# sorbose 5-dehydrogenase (NADP+)
EC 1.1.1.123
Class: Oxidoreductases > Acting on the CH-OH group of donors > With NAD+ or NADP+ as acceptor
Systematic name: L-sorbose:NADP+ 5-oxidoreductase
Also called: 5-ketofructose reductase; 5-keto-D-fructose reductase; sorbose (nicotinamide adenine dinucleotide phosphate) dehydrogenase; reduced nicotinamide adenine dinucleotide phosphate-linked reductase; sorbose 5-dehydrogenase (NADP+)

## Reaction
  L-sorbose + NADP+ = 5-dehydro-D-fructose + NADPH + H+

## Reactions in KEGG
  L-Sorbose + NADP+ <=> 5-Dehydro-D-fructose + NADPH + H+ (R01694)

## Substrates
  L-sorbose; NADP+

## Products
  5-dehydro-D-fructose; NADPH; H+

## History
  EC 1.1.1.123 created 1972, modified 1976

## References
  Englard S et al. 5-keto-D-fructose. VI. A specific reduced nicotinamide adenine dinucleotide phosphate-linked reductase from yeast. J Biol Chem 245:1311-8 (1970) PMID:4392628
